SZT2: pathway-derived functional interactions
Reactome functional interaction network. Organism: Homo sapiens.

SZT2 inhibits (-) [inhibition, same complex] CASTOR1, CASTOR2, SAMTOR, SESN1, SESN2.
SZT2 is functionally linked, without direction, to [activation, inhibition] ATP6V0B, ATP6V0C, ATP6V0D1, ATP6V0D2, ATP6V0E1, ATP6V0E2, ATP6V1A, ATP6V1B1, ATP6V1B2, ATP6V1C1, ATP6V1C2, ATP6V1D, ATP6V1E1, ATP6V1E2, ATP6V1F, ATP6V1G1, ATP6V1G2, ATP6V1G3, ATP6V1H, LAMTOR1, LAMTOR2, LAMTOR3, LAMTOR4, LAMTOR5, MLST8, MTOR, RHEB, RPTOR, RRAGA, RRAGB, RRAGC, RRAGD, TCIRG1.
SZT2 is functionally linked, without direction, to [same complex, same reaction] DEPDC5, ITFG2, KICS2, KPTN, MIOS, NPRL2, NPRL3, SEC13, SEH1L, WDR24, WDR59.